MNXR193385: reaction in the MetaNetX namespace

Reaction: 16alpha-hydroxy-ent-kaurene + diphosphate = ent-copalyl diphosphate + H2O
Mass and charge balanced.
Compounds:
- 16alpha-hydroxy-ent-kaurene (MNXM1132441; chebi:231830), C20H34O, charge 0, SMILES CC1(C)CCC[C@]2(C)[C@@H]1CC[C@@]13C[C@@H](CC[C@H]12)[C@](C)(O)C3
- diphosphate (MNXM11; chebi:33019), HO7P2, charge -3, SMILES [H]OP(=O)([O-])OP(=O)([O-])[O-]
- ent-copalyl diphosphate (MNXM720; chebi:58553), C20H33O7P2, charge -3, SMILES C=C1CC[C@@H]2C(C)(C)CCC[C@@]2(C)[C@@H]1CC/C(C)=C/COP(=O)([O-])OP(=O)([O-])[O-]
- H2O (WATER; mnx:WATER), H2O, charge 0, SMILES [H]O[H]

The same reaction in each source database:
- MetaCyc RXN-21750: (-)-ent-copalyl diphosphate + H2O => (16R)-ent-kauran-16-ol + diphosphate
- Rhea 81231: ent-copalyl diphosphate + H2O = 16alpha-hydroxy-ent-kaurene + diphosphate
